Pbk (MGI:MGI:1289156)
Organism: Mus musculus
Type: Gene Ontology causal activity model

Annotated activities:
- Pbk acts causally upstream of or within peptidyl-serine phosphorylation [PMID 10779557]
- Pbk acts causally upstream of or within negative regulation of stress-activated MAPK cascade [PMID 21715333]
- Pbk acts causally upstream of or within negative regulation of protein phosphorylation [PMID 21715333]
- Pbk acts causally upstream of or within cellular response to UV (occurs in fibroblast) [PMID 21715333]
- Pbk acts causally upstream of or within peptidyl-threonine phosphorylation [PMID 10779557]
- Pbk acts causally upstream of or within negative regulation of inflammatory response [PMID 21715333]
- Pbk acts causally upstream of or within negative regulation of proteasomal ubiquitin-dependent protein catabolic process [PMID 21715333]
- Pbk has protein serine/threonine kinase activity; input Dusp1 [PMID 21715333]
- Pbk has protein serine/threonine kinase activity [PMID 10779557]